Organism: Gallus gallus (Chicken)

Member: N-fatty-acyl-amino acid synthase/hydrolase PM20D1, gene PM20D1, UniProt Q5ZL18, EC 3.5.1.114, 3.5.1.14
  an N-acyl-L-amino acid + H2O <=> an L-alpha-amino acid + a carboxylate [RHEA:15565]
  an N-acyl-aromatic L-alpha-amino acid + H2O <=> an aromatic L-alpha-amino acid + a carboxylate [RHEA:54184]
  N-(5Z,8Z,11Z,14Z)-eicosatetraenoyl-glycine + H2O <=> (5Z,8Z,11Z,14Z)-eicosatetraenoate + glycine [RHEA:64108]
  N-hexadecanoyl-L-phenylalanine + H2O => hexadecanoate + L-phenylalanine [RHEA:64124]
  N-octadecanoyl-L-phenylalanine + H2O => octadecanoate + L-phenylalanine [RHEA:64128]
  N-(4Z,7Z,10Z,13Z,16Z,19Z-docosahexaenoyl)-L-phenylalanine + H2O => (4Z,7Z,10Z,13Z,16Z,19Z)-docosahexaenoate + L-phenylalanine [RHEA:64132]
  N-(9Z-octadecenoyl)-L-asparagine + H2O => L-asparagine + (9Z)-octadecenoate [RHEA:64136]
  N-(9Z-octadecenoyl)glycine + H2O => (9Z)-octadecenoate + glycine [RHEA:51316]
  N-(9Z-octadecenoyl)-L-lysine + H2O => L-lysine + (9Z)-octadecenoate [RHEA:64192]
  N-(9Z-octadecenoyl)-L-methionine + H2O => (9Z)-octadecenoate + L-methionine [RHEA:64144]
  N-(9Z-octadecenoyl)-L-serine + H2O => L-serine + (9Z)-octadecenoate [RHEA:51352]
  N-(9Z-octadecenoyl)-L-tryptophan + H2O => L-tryptophan + (9Z)-octadecenoate [RHEA:64176]
  N-(9Z-octadecenoyl)-L-tyrosine + H2O => L-tyrosine + (9Z)-octadecenoate [RHEA:64184]
  N-(9Z-octadecenoyl)-L-glutamine + H2O => L-glutamine + (9Z)-octadecenoate [RHEA:51356]
  N-(5Z,8Z,11Z,14Z-eicosatetraenoyl)-L-serine + H2O <=> (5Z,8Z,11Z,14Z)-eicosatetraenoate + L-serine [RHEA:64116]
  (5Z,8Z,11Z,14Z)-eicosatetraenoate + L-phenylalanine <=> N-(5Z,8Z,11Z,14Z-eicosatetraenoyl)-L-phenylalanine + H2O [RHEA:51312]
  N-(9Z-octadecenoyl)-L-leucine + H2O <=> L-leucine + (9Z)-octadecenoate [RHEA:51360]
  L-phenylalanine + (9Z)-octadecenoate <=> N-(9Z-octadecenoyl)-L-phenylalanine + H2O [RHEA:51300]
  Cofactors: Zn(2+)
  Regulation: Lipoproteins are powerful coactivators of PM20D1 activity in vitro and NAA biosynthesis in vivo.
  Location: Secreted
  Evidence for the pathway: by similarity

Pathway: fatty acid metabolism (lipid metabolism) in Gallus gallus (Chicken).
